EC 1.3.1.33: protochlorophyllide reductase (BRENDA) (part 2 of 6)

Protein in Hordeum vulgare: barley; L., cultivar Proctor [Griffiths 1978, Griffiths 1980, Beer 1981, Oliver 1981]; barley [Apel 1980, Dehesh 1985, Begley 1989, Darrah 1990, Armstrong 1995, Helfrich 1996, Martin 1997, Chahdi 1998, Dahlin 1999, Klement 1999, Lebedev 1999, Su 2001]; L., cultivar Proctor [Griffiths 1982]; barley; L cv. carina [Haeuser 1984, Dehesh 1986a, Schulz 1989]; barley; mutants xantha-l81 and xantha-f10 [Dehesh 1986b]; PORA (P13653), PORB (Q42850) [Masuda 2004, Solymosi 2021]; cv. Carina [Reinbothe 2004]; isoform PorB [Reinbothe 2006]; cultivar Chapais [Kovacevic 2007]; PORB (Q42850) (Hordeum vulgare L.) [Ploescher 2009]; studied in [Reinbothe 2008, Buhr 2008, Yuan 2012]
Natural substrates and products in Hordeum vulgare: protochlorophyllide + NADPH -> chlorophyllide + NADP+ (chlorophyll-biosynthetic pathway) [Griffiths 1978, Begley 1989, Martin 1997]; protochlorophyllide + NADPH -> chlorophyllide + NADP+ [Apel 1980, Beer 1981, Oliver 1981, Griffiths 1982, Haeuser 1984, Dehesh 1985, Dehesh 1986a, Dehesh 1986b, Schulz 1989, Darrah 1990, Armstrong 1995, Helfrich 1996, Chahdi 1998, Dahlin 1999, Klement 1999, Lebedev 1999, Su 2001]; naturally occurring esterified protochlorophyllide and chemically prepared protochlorophyllide methyl ester are not substrates for the enzyme, removal of Mg2+ from the protochlorophyllide leads to inactivity of the compound as a substrate [Griffiths 1980]; protochlorophyllide + NADPH -> chlorophyllide + NADP+ (biosynthetic pathway leading to chlorophyll a) [Griffiths 1980]; protochlorophyllide + NADPH -> chlorophyllide + NADP+ (constitutive enzyme) [Masuda 2004]; protochlorophyllide + NADPH -> chlorophyllide + NADP+ (key enzyme for the light-induced greening of etiolated angiosperm plants) [Reinbothe 2004]; protochlorophyllide + NADPH + H+ -> chlorophyllide + NADP+ [Ploescher 2009, Reinbothe 2008, Buhr 2008]; protochlorophyllide + NADPH + H+ -> chlorophyllide a + NADP+ (the enzyme (LPOR) catalyzes a photocatalytic reaction) [Solymosi 2021]
Substrates and products in Hordeum vulgare: protochlorophyllide + NADPH -> chlorophyllide + NADP+ [Griffiths 1978, Griffiths 1980, Begley 1989, Martin 1997, Masuda 2004, Reinbothe 2004]; protochlorophyllide + NADPH + H+ -> chlorophyllide + NADP+ [Kovacevic 2007]
Cofactors in Hordeum vulgare: NADPH (no reaction with NADH) [Griffiths 1980, Oliver 1981, Haeuser 1984]; NADPH (stringent requirement) [Haeuser 1984]; NADPH [Masuda 2004, Reinbothe 2004, Kovacevic 2007, Ploescher 2009, Reinbothe 2008, Buhr 2008]; light-dependent enzyme. Enzyme (LPOR) activity is induced by light and is fully inhibited in the dark [Solymosi 2021]
Metals and ions in Hordeum vulgare: Mg2+ (removal of Mg2+ from the protochlorophyllide leads to inactivity of the compound as a substrate, activity can be restored by replacing the magnesium with zinc, whereas nickel, copper or cobalt fail to restore substrate activity) [Griffiths 1980, Klement 1999]; Zn2+ (removal of Mg2+ from the protochlorophyllide leads to inactivity of the compound as a substrate, activity can be restored by replacing the magnesium with zinc, whereas nickel, copper or cobalt fail to restore substrate activity) [Griffiths 1980, Klement 1999]
Inhibitors (-) in Hordeum vulgare: PMSF [Haeuser 1984]
KM in Hordeum vulgare: 0.00046 mM for NADPH [Griffiths 1978]; 0.035 mM for protochlorophyllide [Griffiths 1978]; 0.00046 mM for protochlorophyllide [Martin 1997]; 0.035 mM for NADPH [Martin 1997]
Specific activity in Hordeum vulgare: 1.6 nmol chlorophyllide/mg protein/flash [Apel 1980]; 0.5 µmol/min/mg (etioplast membranes) [Beer 1981]; 13.9 µmol/min/mg [Beer 1981]
Function in Hordeum vulgare: physiological function (LHPP (light-harvesting POR:Pchlide complexes) assembly is indispensable for barley POR functions and seedling greening) [Yuan 2012]; evolution (oxygen-sensitive dark-operative NADPH:Pchlide oxidoreductase enzyme (DPOR) and light-dependent NADPH:protochlorophyllide oxidoreductase (LPOR) show very low sequence homology. In most organisms they occur simultaneously. However, angiosperms lack LPOR and became unable to synthesize chlorophyllides and chlorophylls (Chls) in the absence of light) [Solymosi 2021]
Expression in Hordeum vulgare: down-regulated (PORA represents the negatively light-regulated POR enzyme) [Buhr 2008]; up-regulated (LPOR-A is expressed during early phases of development when large amounts of pigments need to be synthesized quickly, while LPOR-B and LPOR-C are responsible for the bulk chlorophyll synthesis of adult or green plants) [Solymosi 2021]
Localisation in Hordeum vulgare: etioplast (etioplast membrane) [Griffiths 1978, Darrah 1990, Chahdi 1998]; etioplast [Apel 1980, Griffiths 1980, Beer 1981, Oliver 1981, Griffiths 1982, Dehesh 1985, Dehesh 1986a, Helfrich 1996, Dahlin 1999, Klement 1999, Su 2001, Ploescher 2009]; etioplast prolamellar body [Apel 1980, Griffiths 1980, Dehesh 1985, Dehesh 1986a, Dehesh 1986b, Schulz 1989, Helfrich 1996, Chahdi 1998, Dahlin 1999]; plastid [Griffiths 1982, Dehesh 1986a, Armstrong 1995, Martin 1997, Dahlin 1999, Reinbothe 2006, Reinbothe 2008]; plastid (plastid membrane) [Haeuser 1984]; chloroplast [Dehesh 1986a, Dahlin 1999]; plastid (outside the plastid in the area of the plasmalemma) [Dehesh 1986b]; etioplast (prolamellar body) [Reinbothe 2004]; etioplast (from prolamellar body to stroma of etioplast) [Kovacevic 2007]; membrane [Ploescher 2009]; cytosol (PORA precursor, pPORA) [Reinbothe 2008]; etioplast (the enzyme (LPOR) binds more strongly to etioplast inner membranes than to thylakoid membranes) [Solymosi 2021]; membrane (LPOR is an integral monotopic membrane protein which is permanently attached to one side of the plastid inner membrane. Tubuloreticular prolamellar body membrane, envelope membrane) [Solymosi 2021]; thylakoid (the enzyme (LPOR) binds more strongly to etioplast inner membranes than to thylakoid membranes) [Solymosi 2021]
Source tissue in Hordeum vulgare: leaf [Griffiths 1978, Apel 1980, Beer 1981, Griffiths 1982, Haeuser 1984, Dehesh 1985, Dehesh 1986a, Dehesh 1986b, Helfrich 1996, Chahdi 1998, Reinbothe 2004, Kovacevic 2007]; shoot [Beer 1981]; seedling [Haeuser 1984, Dehesh 1986a, Dehesh 1986b, Begley 1989, Schulz 1989, Armstrong 1995, Helfrich 1996, Dahlin 1999, Klement 1999, Su 2001, Reinbothe 2004]; culture condition:dark-grown cell (high expression in, constitutive enzyme) [Masuda 2004]; culture condition:dark-grown cell (very high expression in, no light-response during greening, undetectable in mature cells) [Masuda 2004]; mature cell [Masuda 2004]; seed [Reinbothe 2006]; isoenzyme LPOR-A is present in etiolated tissue [Solymosi 2021]; LPOR-B is responsible for the bulk chlorophyll synthesis of adult or green plants [Solymosi 2021]
Post-translational modification in Hordeum vulgare: proteolytic modification (x * 46000 Da, precursor protein, x * 38000 Da, mature protein) [Reinbothe 2006]
Variants in Hordeum vulgare: C104A (no detectable effect on the import of protein to plastid and processing in darkness) [Reinbothe 2006]; C166A (no detectable effect on the import of protein to plastid and processing in darkness) [Reinbothe 2006]; C276A (decrease in mature enzyme protein present in plastid and decrease in the amount of protochlorophyllide bound to enzyme. C276 constitutes the protochlorophyllide binding site in the active centre of enzyme) [Reinbothe 2006]; C303A (decrease in mature enzyme protein present in plastid and decrease in the amount of protochlorophyllide bound to enzyme. C303 constitutes a low affinity protochlorophyllide binding site involved in assembly and stabilization of imported enzyme inside etioplasts) [Reinbothe 2006]; C195A (mutant, constructed for the identification of the protochlorophyllide binding site) [Buhr 2008]; C222A (mutant, constructed for the identification of the protochlorophyllide binding site) [Buhr 2008]; C33A (mutant, constructed for the identification of the protochlorophyllide binding site) [Buhr 2008]; C85A (mutant, constructed for the identification of the protochlorophyllide binding site) [Buhr 2008]
Subunits in Hordeum vulgare: monomer (1 * 36000, SDS-PAGE) [Apel 1980]; x * 46000, precursor protein, x * 38000, mature protein [Reinbothe 2006]; oligomer (oligomeric PORA-PORB complex) [Buhr 2008]; oligomer (barley PORA can form a five-unit oligomer that interacts with a single PORB) [Yuan 2012]
Molecular weight in Hordeum vulgare: 36000 Da (SDS-PAGE) [Apel 1980]; 35000 Da (gel filtration) [Beer 1981]; 37000 Da [Beer 1981, Oliver 1981, Begley 1989]; 38000 Da (gel filtration) [Beer 1981]; 63000 Da [Beer 1981]; 35000 Da [Oliver 1981]; 38000 Da [Oliver 1981]; 36000 Da [Haeuser 1984, Dehesh 1985, Dehesh 1986a, Dehesh 1986b, Chahdi 1998, Su 2001]; 41200 Da (predicted from cDNA) [Schulz 1989]; 44000 Da (precursor polypeptide, predicted from mRNA) [Schulz 1989]; 44000 Da [Darrah 1990]; 36000 Da (predicted from amino acid composition) [Armstrong 1995]; 36000 Da (2 related peptides of 36000/38000) [Klement 1999]; 38000 Da (x * 46000, precursor protein, x * 38000, mature protein) [Reinbothe 2006]; 46000 Da (x * 46000, precursor protein, x * 38000, mature protein) [Reinbothe 2006]; 40000 Da (determined by SDS-PAGE) [Buhr 2008]; 42000 Da (determined by SDS-PAGE) [Buhr 2008]
pH optimum in Hordeum vulgare: 6.9 [Griffiths 1978]
pH range in Hordeum vulgare: 5.5-9 [Griffiths 1978]; 6-8.5 [Haeuser 1984]
Temperature range in Hordeum vulgare: 10-60 °C (linear drop of the relative concentration of the enzyme protein up to 30°C) [Haeuser 1984]
Stability in Hordeum vulgare: active enzyme is protected by NADPH, protochlorophyllide and glycerol [Apel 1980, Oliver 1981]; protochlorophyllide and NADPH enhances the stability of the enzyme [Haeuser 1984]; rapid breakdown of the enzyme protein in vitro, caused by a membrane-bound proteolytic activity [Haeuser 1984]; unstable membrane-bound protein [Begley 1989]
Storage in Hordeum vulgare: 0°C, can be kept in elution buffer for at least 3h without any detectable loss of activity [Apel 1980]
Cloning in Hordeum vulgare: cDNA library constructed in pBR322, full-length cDNA cloned, cDNA inserts subcloned in the M13 phage and expressed in Escherichia coli [Schulz 1989]; barley POR expressed in Escherichia coli as a beta-galactosidase fusion protein [Armstrong 1995]; overexpressed in Escherichia coli as a fusion protein with the maltose-binding protein [Lebedev 1999]; into the vector pQE30 [Buhr 2008]
Purification in Hordeum vulgare: PORb heterologously overexpressed in Escherichia coli [Lebedev 1999]; etioplasts are isolated [Ploescher 2009]; by Ni-NTA agarose chromatography [Buhr 2008]
Names used in Hordeum vulgare: PCR [Schulz 1989]; POR A [Armstrong 1995, Klement 1999, Su 2001]; POR B [Armstrong 1995, Klement 1999, Su 2001]; POR [Helfrich 1996, Chahdi 1998, Lebedev 1999, Kovacevic 2007]; PORA [Masuda 2004, Reinbothe 2004, Ploescher 2009, Reinbothe 2008, Buhr 2008, Yuan 2012]; PORB [Masuda 2004, Reinbothe 2004, Ploescher 2009, Buhr 2008, Yuan 2012]; LHPP (the light-harvesting NADPH:protochlorophyllide (Pchlide) oxidoreductase:Pchlide complex of etiolated plants, is developmentally expressed across the barley leaf gradient) [Reinbothe 2004]; NADPH:Pchlide oxidoreductase [Reinbothe 2004, Solymosi 2021]; NADPH:protochlorophyllide oxidoreductase [Reinbothe 2004, Solymosi 2021]; NADPH-protochlorophyllide oxidoreductase [Kovacevic 2007]; NADPH: protochlorophyllide oxidoreductase A [Ploescher 2009]; NADPH: protochlorophyllide oxidoreductase B [Ploescher 2009]; NADPH:protochlorophyllide oxidoreductase A [Reinbothe 2008, Buhr 2008]; NADPH:protochlorophyllide oxidoreductase B [Buhr 2008]; NADPH:protochlorophyllide (Pchlide) oxidoreductase [Yuan 2012]; light-dependent NADPH:protochlorophyllide oxidoreductase [Solymosi 2021]; LPOR [Solymosi 2021]; PAR-A [Solymosi 2021]; POR-B [Solymosi 2021]

Protein in Arabidopsis thaliana: studied in [Schulz 1989, Armstrong 1995, Chahdi 1998, Klement 1999, Lebedev 1999, Masuda 2003, Reinbothe 2005, Kim 2005, Pollmann 2007, Schemenewitz 2007, Yuan 2012, Paddock 2012, Kim 2012, Pattanayak 2011, Gabruk 2017, Gabruk 2015, Lee 2013, Buhr 2017, Reinbothe 2015, Fujii 2017]; ecotype Columbia [Franck 2000, Su 2001]; PORC (O48741) [Pattanayak 2002]; PORC (O48741), PORB (P21218), PORA (Q42536) [Masuda 2004, Masuda 2009, Gabruk 2020, Solymosi 2021]
Natural substrates and products in Arabidopsis thaliana: protochlorophyllide + NADPH -> chlorophyllide + NADP+ [Schulz 1989, Armstrong 1995, Chahdi 1998, Klement 1999, Lebedev 1999, Franck 2000, Su 2001, Pattanayak 2002]; protochlorophyllide + NADPH -> chlorophyllide + NADP+ (constitutive enzyme) [Masuda 2004]; protochlorophyllide + NADPH -> chlorophyllide + NADP+ (light-dependent reaction. Isoform PORB and PORC are interchangeable and functionally redundant in developed plants. PORB as well as PORA, functions in assembly of prolamellar bodies and in photoactive protochlorophylluide formation in etiolated seedlings. At the onset of greening, prolamellar bodies are important for efficient capture of light energy for photoconversion under various light conditions, and PORC, which is induced by light irradiation, contributes to photoprotection during greening of the etiolated seedlings) [Masuda 2003]; protochlorophyllide + NADPH -> chlorophyllide + NADP+ (key enzyme of chlorophyll biosynthesis) [Reinbothe 2005]; protochlorophyllide + NADPH + H+ -> chlorophyllide + NADP+ [Masuda 2009]; protochlorophyllide + NADH + H+ -> chlorophyllide a + NAD+ [Gabruk 2017]; protochlorophyllide + NADPH + H+ -> chlorophyllide a + NADP+ [Gabruk 2017, Gabruk 2015, Lee 2013, Buhr 2017, Reinbothe 2015]; protochlorophyllide + NADPH + H+ -> chlorophyllide a + NADP+ (the enzyme (LPOR) catalyzes a photocatalytic reaction) [Solymosi 2021]
Substrates and products in Arabidopsis thaliana: protochlorophyllide + NADPH -> chlorophyllide + NADP+ (light-dependent reaction) [Pattanayak 2002, Masuda 2003]; protochlorophyllide + NADPH -> chlorophyllide + NADP+ [Masuda 2004, Reinbothe 2005]; protochlorophyllide + NADPH + H+ -> chlorophyllide + NADP+ [Pollmann 2007, Schemenewitz 2007]
Cofactors in Arabidopsis thaliana: NADPH [Pattanayak 2002, Masuda 2004, Pollmann 2007, Schemenewitz 2007, Masuda 2009, Gabruk 2015, Lee 2013, Buhr 2017, Reinbothe 2015]; NADH [Gabruk 2017]; NADPH (preferred cofactor) [Gabruk 2017]; light-dependent enzyme. Enzyme (LPOR) activity is induced by light and is fully inhibited in the dark [Solymosi 2021]
Activators (+) in Arabidopsis thaliana: phosphatidylglycerol and sulfoquinovosyl diacylglycerol increase the affinity towards NADPH a 100fold [Gabruk 2017]; phosphatidylglycerol (active complexes of PORB preferentially bind to the lipid membranes due to the interaction with phosphatidylglycerol) [Gabruk 2020]; phosphatidylglycerol (isoform PORC can bind chlorophyllide without the lipids under low NADPH concentrations. When the lipid concentration is high, PORC can oligomerize on the lipid membrane, which increases its activity) [Gabruk 2020]; phosphatidylglycerol (the interaction with PG increases the affinity of the PORA towards NADPH, so active PORA complexes preferentially bind to the lipid membranes) [Gabruk 2020]
KM in Arabidopsis thaliana: 0.00015 mM for protochlorophyllide [Masuda 2009]; 0.00039 mM for protochlorophyllide [Masuda 2009]; 0.0268 mM for NADPH [Masuda 2009]; 0.0595 mM for NADPH [Masuda 2009]
Function in Arabidopsis thaliana: malfunction (a PORA null mutant (porA-1) and PORA RNAi lines display severe photoautotrophic growth defects, which can be partially rescued on sucrose-supplemented growth media. Elimination of PORA during skotomorphogenesis results in reductions in the volume and frequency of prolamellar bodies, and in photoactive Pchlide conversion) [Paddock 2012]; malfunction (it is shown that an Arabidopsis thaliana porB-1 porC-1 double mutant can be functionally rescued by the addition of ectopically expressed PORA, which suffices in the absence of either PORB or PORC to direct bulk chlorophyll synthesis and normal plant development) [Paddock 2012]; malfunction (it is shown that a porA-1 null mutant (porA mutant) carries a second dissociation insertion in another gene closely linked to the PORA gene that is expected to affect the phenotype of the porA mutant) [Kim 2012]; malfunction (overexpression of PORC in Arabidopsis thaliana reduces the accumulation of protochlorophyllide in high light-grown plants that results in minimal generation of 1O2 and plants are protected from 1O2-mediated oxidative damage caused by high light. PORC overexpression protects the plants from oxidative herbicidal action of 5-aminolevulinicacid. Overexpression of PORC results in coordinated upregulation of gene/protein expression of several Chl biosynthetic pathway enzymes resulting in enhanced Chl synthesis in light-grown plants) [Pattanayak 2011]; metabolism (the enzyme allows for the rapid formation of chlorophyll after illumination while avoiding photodamage. The formation of protochlorophyllide-enzyme(LPOR) complexes is an initial step of etioplast development. the formation of pigment-LPOR complexes in prolamellar bodies is essential for the rapid and safe conversion of etioplasts to chloroplasts during the dark-to-light transition) [Fujii 2017]; evolution (all modern sequences of light-dependent protochlorophyllide oxidoreductase POR diverged from a single sequence about 1.36 billlion years ago. The LPOR gene was then duplicated at least 10 times in angiosperms, leading to the formation of two or even more LPOR isoforms in multiple species. In the case of Arabidopsis thaliana, isoforms PORA and PORB originated in one duplication event, in contrary to the isoform PORC, which diverged first) [Gabruk 2020]
Expression in Arabidopsis thaliana: up-regulated (LPOR-A is expressed during early phases of development when large amounts of pigments need to be synthesized quickly, while LPOR-B and LPOR-C are responsible for the bulk chlorophyll synthesis of adult or green plants) [Solymosi 2021]
Localisation in Arabidopsis thaliana: etioplast prolamellar body [Schulz 1989, Chahdi 1998, Franck 2000, Masuda 2003, Masuda 2009]; plastid [Armstrong 1995, Schemenewitz 2007, Masuda 2009, Gabruk 2015, Reinbothe 2015]; etioplast [Chahdi 1998, Klement 1999, Su 2001, Pollmann 2007]; plastid (nucleus-encoded enzyme is synthesized as a larger precursor in the cytosol and imported into the plastid in a substrate-dependent manner. Plastid envelope membrane proteins, called protochlorophyllide-dependent translocon proteins, Ptcs, interact with pPORA during import. Partial suppression of pPORB import in white light) [Reinbothe 2005]; plastid (import of isoform PorA into plastids of cotyledons is substrate-dependent and organ-specific) [Kim 2005]; chloroplast [Pollmann 2007, Schemenewitz 2007, Masuda 2009, Lee 2013, Gabruk 2020]; nucleus [Gabruk 2015]; membrane (associated with) [Fujii 2017]; etioplast (the enzyme (LPOR) binds more strongly to etioplast inner membranes than to thylakoid membranes) [Solymosi 2021]; membrane (LPOR is an integral monotopic membrane protein which is permanently attached to one side of the plastid inner membrane. Tubuloreticular prolamellar body membrane, envelope membrane) [Solymosi 2021]; thylakoid (the enzyme (LPOR) binds more strongly to etioplast inner membranes than to thylakoid membranes) [Solymosi 2021]
Source tissue in Arabidopsis thaliana: seedling [Schulz 1989, Armstrong 1995, Klement 1999, Franck 2000, Su 2001, Masuda 2003, Kim 2012, Buhr 2017, Reinbothe 2015]; culture condition:dark-grown cell (high expression in dark-grown cells, no light response during greening. Constitutive enzym, expression in mature cells) [Masuda 2004]; culture condition:dark-grown cell (high expression in dark-grown cells, no light response during greening. Very low expression in mature cells) [Masuda 2004]; culture condition:light-grown cell (undetectable in dark-grown cells, light response during greening. Expression in mature cells) [Masuda 2004]; cotyledon (translocon constituent toc33 is indispensable for the import of isoform PorB) [Kim 2005]; leaf (translocon constituent toc33 is indispensable for the import of isoform PorB) [Kim 2005]; seedling (strong expression of enzyme isoforms PorA, PorB in early seedling development) [Kim 2005]; leaf [Pollmann 2007, Schemenewitz 2007, Lee 2013]; etiolated plant tissue (LPOR-A is present in etiolated tissue. LPOR-A is expressed during early phases of development when large amounts of pigments need to be synthesized quickly, while LPOR-B and LPOR-C are responsible for the bulk chlorophyll synthesis of adult or green plants) [Solymosi 2021]; etiolated plant tissue (LPOR-B is present in etiolated tissue. LPOR-A is expressed during early phases of development when large amounts of pigments need to be synthesized quickly, while LPOR-B and LPOR-C are responsible for the bulk chlorophyll synthesis of adult or green plants) [Solymosi 2021]; LPOR-C is expressed typically in green tissues [Solymosi 2021]
Variants in Arabidopsis thaliana: R321A (inactive) [Gabruk 2017]; T316A/T317A (inactive) [Gabruk 2017]; C276A (the mutant is hypersensitive to high-light conditions during greening) [Buhr 2017]; Cys303A (the mutant is hypersensitive to high-light conditions during greening) [Buhr 2017]
Subunits in Arabidopsis thaliana: x * 40150, recombinant enzyme, SDS-PAGE [Pattanayak 2002]; dimer (POR proteins in Arabidopsis consist of dimers) [Yuan 2012]; x * 37000, SDS-PAGE [Buhr 2017]
Molecular weight in Arabidopsis thaliana: 40150 Da (x * 40150, recombinant enzyme, SDS-PAGE) [Pattanayak 2002]; 37000 Da (x * 37000, SDS-PAGE) [Buhr 2017]
pH optimum in Arabidopsis thaliana: 7.5 (activity assay) [Masuda 2009]
Temperature optimum in Arabidopsis thaliana: 23 °C (activity assay at room temperature) [Masuda 2009]
Stability in Arabidopsis thaliana: the chaperone-like protein of por1 (CPP1) plays a role in the regulation of enzyme stability and function [Lee 2013]
Cloning in Arabidopsis thaliana: full-length cDNA, coding for PCR [Schulz 1989, Armstrong 1995, Franck 2000, Su 2001]; cDNAs and/or gens encoding POR, also referred to as LPCR or PCR in some studies isolated [Armstrong 1995]; POR C cloned and expressed in Escherichia coli [Su 2001]; expression in Escherichia coli BL21 [Pattanayak 2002]; expressed in Escherichia coli strain SG13009 [Schemenewitz 2007]; yes into the vector pTYB for expression in Escherichia coli BL21DE3 cells [Masuda 2009]; yes into the vector pTYB for expression in Escherichia coli BL21DE3 cells, for the construction of transgenic plants pDONR/ZeO and pGWB2 vectors are used [Masuda 2009]
Purification in Arabidopsis thaliana: using a chitin bead column, the chitin-intein tag is removed [Masuda 2009]
Names used in Arabidopsis thaliana: POR A [Armstrong 1995, Klement 1999, Franck 2000, Su 2001, Reinbothe 2005]; POR B [Armstrong 1995, Klement 1999, Franck 2000, Su 2001]; POR [Chahdi 1998, Lebedev 1999, Franck 2000, Masuda 2003, Masuda 2009, Yuan 2012, Gabruk 2017, Lee 2013]; NADPH-Pchlide oxidoreductase [Su 2001]; NADPH-protochlorophyllide oxidoreductase (POR)-like protein [Su 2001]; NADPH-protochlorophyllide oxidoreductase A [Su 2001]; NADPH-protochlorophyllide oxidoreductase B [Su 2001]; POR C [Su 2001, Pattanayak 2002]; protochlorophyllide oxidoreductase C [Pattanayak 2002, Masuda 2009, Pattanayak 2011]; PORA [Masuda 2004, Pollmann 2007, Schemenewitz 2007, Masuda 2009, Paddock 2012, Kim 2012, Reinbothe 2015, Gabruk 2020]; PORB [Masuda 2004, Masuda 2003, Masuda 2009, Buhr 2017, Gabruk 2020]; PORC [Masuda 2004, Masuda 2003, Masuda 2009, Pattanayak 2011, Gabruk 2020]; NADPH:protochlorophyllide oxidoreductase [Masuda 2003, Reinbothe 2005, Pollmann 2007, Solymosi 2021]; protochlorophyllide oxidoreductase A [Pollmann 2007, Masuda 2009, Paddock 2012]; NADPH:Pchlide oxidoreductase A [Schemenewitz 2007]; NADPH:protochlorophyllide oxidoreductase A [Schemenewitz 2007, Reinbothe 2015]; protochlorophyllide oxidoreductase [Masuda 2009]; protochlorophyllide oxidoreductase B [Masuda 2009]; NADPH:protochlorophyllide (Pchlide) oxidoreductase [Yuan 2012]; NADPH: protochlorophyllide oxidoreductase A [Kim 2012]; Light-dependent protochlorophyllide oxidoreductase [Gabruk 2017, Gabruk 2015, Lee 2013]; PORA (isoform) [Gabruk 2015]; PORB (isoform) [Gabruk 2015]; PORC (isoform) [Gabruk 2015]; NADPH:protochlorophyllide oxidoreductase B [Buhr 2017]; light-dependent NADPH:protochlorophyllide oxidoreductase [Fujii 2017, Solymosi 2021]; LPOR [Fujii 2017, Solymosi 2021]; NADPH:Pchlide oxidoreductase [Solymosi 2021]; POR-A [Solymosi 2021]; POR-B [Solymosi 2021]; POR-C [Solymosi 2021]

References:
[Griffiths 1978] Griffiths, W.T. Reconstitution of chlorophyllide formation by isolated etioplast membranes (1978), Biochem. J., 174, 681-692.
[Apel 1980] Apel, K.; Santel, H.J.; Redlinger, T.E.; Falk, H. The protochlorophyllide holochrome of barley (Hordeum vulgare L.). Isolation and characterization of the NADPH: protochlorophyllide oxidoreductase (1980), Eur. J. Biochem., 111, 251-258.
[Griffiths 1980] Griffiths, W.T. Substrate-specificity studies on protochlorophyllide reductase in barley (Hordeum vulgare) etioplast membranes (1980), Biochem. J., 186, 267-278.
[Beer 1981] Beer, N.S.; Griffiths, W.T. Purification of the enzyme NADPH: protochlorophyllide oxidoreductase (1981), Biochem. J., 195, 83-92.
[Oliver 1981] Oliver, R.P.; Griffiths, W.T. Covalent labelling of the NADPH: protochlorophyllide oxidoreductase from etioplast membranes with [3H]N-phenylmaleimide (1981), Biochem. J., 195, 93-101.
[Griffiths 1982] Griffiths, W.T.; Beer, N.S. Site of synthesis of NADPH protochlorophyllide oxidoreductase in rye (Secale cereale) (1982), Plant Physiol., 70, 1014-1018.
[Haeuser 1984] Haeuser, I.; Dehesh, K.; Apel, K. The proteolytic degradation in vitro of the NADPH-protochlorophyllide oxidoreductase of barley (Hordeum vulgare L.) (1984), Arch. Biochem. Biophys., 228, 577-586.
[Dehesh 1985] Dehesh, K.; Ryberg, M. The NADPH-protochlorophyllide oxidoreductase is the major protein constituent of prolamellar bodies in wheat (Triticum aestivum L.) (1985), Planta, 164, 396-399.
[Dehesh 1986a] Dehesh, K.; Klaas, M.; Haeuser, I.; Apel, K. Light-induced changes in the distribution of the 36000-Mr polypeptide of NADPH-protochlorophyllide oxidoreductase within different cellular compartments of barley (Hordeum vulgare L.) I. Localization by immunoblotting in isolated plastids and total leaf extracts (1986), Planta, 169, 162-171.
[Dehesh 1986b] Dehesh, K.; Van Cleve, B.; Ryberg, H.; Apel, K. Light-induced changes in the distribution of the 36000-Mr polypeptide of NADPH-protochlorophyllide oxidoreductase within different cellular compartments of barley (Hordeum vulgare L.) II. Lacalization by immunogold labelling in ultrathin sections (1986), Planta, 169, 172-183.
[Begley 1989] Begley, T.P.; Young, H. Protochlorophyllide reductase. 1. Determination of the regiochemistry and the stereochemistry of the reduction of protochlorophyllide to chlorophyllide (1989), J. Am. Chem. Soc., 111, 3095-3096.
[Schulz 1989] Schulz, R.; Steinmueller, K.; Klaas, M.; Forreiter, C.; Rasmussen, S.; Hiller, C.; Apel, K. Nucleotide sequence of a cDNA coding for the NADPH-protochlorophyllide oxidoreductase (PCR) of barley (Hordeum vulgare L.) and its expression in Escherichia coli (1989), Mol. Gen. Genet., 217, 355-361.
[Darrah 1990] Darrah, P.M.; Kay, S.A.; Teakle, G.R.; Griffiths, W.T. Cloning and sequencing of protochlorophyllide reductase (1990), Biochem. J., 265, 789-798.
[Armstrong 1995] Armstrong, G.A.; Runge, S.; Frick, G.; Sperling, U.; Apel, K. Identification of NADPH:protochlorophyllide oxidoreductases A and B: a branched pathway for light-dependent chlorophyll biosynthesis in Arabidopsis thaliana (1995), Plant Physiol., 108, 1505-1517.
[Helfrich 1996] Helfrich, M.; Schoch, S.; Schaefer, W.; Ryberg, M.; Ruediger, W. Absolute configuration of protochlorophyllide a and substrate specificity of NADPH-protochlorophyllide oxidoreductase (1996), J. Am. Chem. Soc., 118, 2606-2611.
[Martin 1997] Martin, G.E.M.; Timko, M.P.; Wilks, H.M. Purification and kinetic analysis of pea (Pisum sativum L.) NADPH:protochlorophyllide oxidoreductase expressed as a fusion with maltose-binding protein in Escherichia coli (1997), Biochem. J., 325, 139-145.
[Chahdi 1998] Chahdi, M.A.O.; Schoefs, B.; Franck, F. Isolation and characterization of photoactive complexes of NADPH:protochlorophyllide oxidoreductase from wheat (1998), Planta, 206, 673-680.
[Dahlin 1999] Dahlin, C.; Aronsson, H.; Wilks, H.M.; Lebedev, N.; Sundqvist, C.; Timko, M.P. The role of protein surface charge in catalytic activity and chloroplast membrane association of the pea NADPH: protochlorophyllide oxidoreductase (POR) as revealed by alanine scanning mutagenesis (1999), Plant Mol. Biol., 39, 309-323.
[Klement 1999] Klement, H.; Helfrich, M.; Oster, U.; Schoch, S.; Rudiger, W. Pigment-free NADPH:protochlorophyllide oxidoreductase from Avena sativa L: purification and substrate specificity (1999), Eur. J. Biochem., 265, 862-874.
[Lebedev 1999] Lebedev, N.; Timko, M.P. Protochlorophyllide oxidoreductase B-catalyzed protochlorophyllide photoreduction in vitro: insight into the mechanism of chlorophyll formation in light-adapted plants (1999), Proc. Natl. Acad. Sci. USA, 96, 9954-9959.
[Franck 2000] Franck, F.; Sperling, U.; Frick, G.; Pochert, B.; Van Cleve, B.; Apel, K.; Armstrong, G.A. Regulation of etioplast pigment-protein complexes, inner membrane architecture, and protochlorophyllide a chemical heterogeneity by light-dependent NADPH:protochlorophyllide oxidoreductases A and B (2000), Plant Physiol., 124, 1678-1696.
[Su 2001] Su, Q.; Frick, G.; Armstrong, G.; Apel, K. POR C of Arabidopsis thaliana: a third light- and NADPH-dependent protochlorophyllide oxidoreductase that is differentially regulated by light (2001), Plant Mol. Biol., 47, 805-813.
[Pattanayak 2002] Pattanayak, G.K.; Tripathy, B.C. Catalytic function of a novel protein protochlorophyllide oxidoreductase C of Arabidopsis thaliana (2002), Biochem. Biophys. Res. Commun., 291, 921-924.
[Masuda 2004] Masuda, T.; Takamiya, K.i. Novel insights into the enzymology, regulation and physiological functions of light-dependent protochlorophyllide oxidoreductase in angiosperms (2004), Photosynth. Res., 81, 1-29.
[Masuda 2003] Masuda, T.; Fusada, N.; Oosawa, N.; Takamatsu, K.; Yamamoto, Y.Y.; Ohto, M.; Nakamura, K.; Goto, K.; Shibata, D.; Shirano, Y.; Hayashi, H.; Kato, T.; Tabata, S.; Shimada, H.; Ohta, H.; Takamiya, K. Functional analysis of isoforms of NADPH: protochlorophyllide oxidoreductase (POR), PORB and PORC, in Arabidopsis thaliana (2003), Plant Cell Physiol., 44, 963-974.
[Reinbothe 2005] Reinbothe, S.; Pollmann, S.; Springer, A.; James, R.J.; Tichtinsky, G.; Reinbothe, C. A role of Toc33 in the protochlorophyllide-dependent plastid import pathway of NADPH:protochlorophyllide oxidoreductase (POR) A (2005), Plant J., 42, 1-12.
[Reinbothe 2004] Reinbothe, C.; Pollmann, S.; Desvignes, C.; Weigele, M.; Beck, E.; Reinbothe, S. LHPP, the light-harvesting NADPH:protochlorophyllide (Pchlide) oxidoreductase:Pchlide complex of etiolated plants, is developmentally expressed across the barley leaf gradient (2004), Plant Sci., 167, 1027-1041.
[Reinbothe 2006] Reinbothe, C.; Buhr, F.; Bartsch, S.; Desvignes, C.; Quigley, F.; Pesey, H.; Reinbothe, S. In vitro-mutagenesis of NADPH:protochlorophyllide oxidoreductase B: two distinctive protochlorophyllide binding sites participate in enzyme catalysis and assembly (2006), Mol. Genet. Genomics, 275, 540-552.
[Kim 2005] Kim, C.; Ham, H.; Apel, K. Multiplicity of different cell- and organ-specific import routes for the NADPH-protochlorophyllide oxidoreductases A and B in plastids of Arabidopsis seedlings (2005), Plant J., 42, 329-340.
[Kovacevic 2007] Kovacevic, D.; Dewez, D.; Popovic, R. Irradiation-induced in vivo re-localization of NADPH-protochlorophyllide oxidoreductase from prolamellar body to stroma of barley etioplast (2007), Photosynthetica, 45, 105-109.
[Pollmann 2007] Pollmann, S.; Springer, A.; Buhr, F.; Lahroussi, A.; Samol, I.; Bonneville, J.M.; Tichtinsky, G.; von Wettstein, D.; Reinbothe, C.; Reinbothe, S. A plant porphyria related to defects in plastid import of protochlorophyllide oxidoreductase A (2007), Proc. Natl. Acad. Sci. USA, 104, 2019-2023.
[Schemenewitz 2007] Schemenewitz, A.; Pollmann, S.; Reinbothe, C.; Reinbothe, S. A substrate-independent, 14:3:3 protein-mediated plastid import pathway of NADPH:protochlorophyllide oxidoreductase A (2007), Proc. Natl. Acad. Sci. USA, 104, 8538-8543.
[Ploescher 2009] Ploescher, M.; Granvogl, B.; Reisinger, V.; Eichacker, L.A. Identification of the N-termini of NADPH: protochlorophyllide oxidoreductase A and B from barley etioplasts (Hordeum vulgare L.) (2009), FEBS J., 276, 1074-1081.
[Masuda 2009] Masuda, S.; Ikeda, R.; Masuda, T.; Hashimoto, H.; Tsuchiya, T.; Kojima, H.; Nomata, J.; Fujita, Y.; Mimuro, M.; Ohta, H.; Takamiya, K. Prolamellar bodies formed by cyanobacterial protochlorophyllide oxidoreductase in Arabidopsis (2009), Plant J., 58, 952-960.
[Reinbothe 2008] Reinbothe, C.; Pollmann, S.; Phetsarath-Faure, P.; Quigley, F.; Weisbeek, P.; Reinbothe, S. A pentapeptide motif related to a pigment binding site in the major light-harvesting protein of photosystem II, LHCII, governs substrate-dependent plastid import of NADPH:protochlorophyllide oxidoreductase A (2008), Plant Physiol., 148, 694-703.
[Buhr 2008] Buhr, F.; El Bakkouri, M.; Valdez, O.; Pollmann, S.; Lebedev, N.; Reinbothe, S.; Reinbothe, C. Photoprotective role of NADPH:protochlorophyllide oxidoreductase A (2008), Proc. Natl. Acad. Sci. USA, 105, 12629-12634.
[Yuan 2012] Yuan, M.; Zhang, D.W.; Zhang, Z.W.; Chen, Y.E.; Yuan, S.; Guo, Y.R.; Lin, H.H. Assembly of NADPH: protochlorophyllide oxidoreductase complex is needed for effective greening of barley seedlings (2012), J. Plant Physiol., 169, 1311-1316.
[Paddock 2012] Paddock, T.; Lima, D.; Mason, M.E.; Apel, K.; Armstrong, G.A. Arabidopsis light-dependent protochlorophyllide oxidoreductase A (PORA) is essential for normal plant growth and development (2012), Plant Mol. Biol., 78, 447-460.
[Kim 2012] Kim, C.; Apel, K. Arabidopsis light-dependent NADPH: protochlorophyllide oxidoreductase A (PORA) is essential for normal plant growth and development: an addendum (2012), Plant Mol. Biol., 80, 237-240.
[Pattanayak 2011] Pattanayak, G.; Tripathy, B. Overexpression of protochlorophyllide oxidoreductase c regulates oxidative stress in arabidopsis (2011), PLoS ONE, 6, e26532.
[Gabruk 2017] Gabruk, M.; Mysliwa-Kurdziel, B.; Kruk, J. MGDG, PG and SQDG regulate the activity of light-dependent protochlorophyllide oxidoreductase (2017), Biochem. J., 474, 1307-1320.
[Gabruk 2015] Gabruk, M.; Mysliwa-Kurdziel, B. Light-dependent protochlorophyllide oxidoreductase: phylogeny, regulation, and catalytic properties (2015), Biochemistry, 54, 5255-5262.
[Lee 2013] Lee, J.Y.; Lee, H.S.; Song, J.Y.; Jung, Y.J.; Reinbothe, S.; Park, Y.I.; Lee, S.Y.; Pai, H.S. Cell growth defect factor1/chaperone-like protein of POR1 plays a role in stabilization of light-dependent protochlorophyllide oxidoreductase in Nicotiana benthamiana and Arabidopsis (2013), Plant Cell, 25, 3944-3960.
[Buhr 2017] Buhr, F.; Lahroussi, A.; Springer, A.; Rustgi, S.; von Wettstein, D.; Reinbothe, C.; Reinbothe, S. NADPH:protochlorophyllide oxidoreductase B (PORB) action in Arabidopsis thaliana revisited through transgenic expression of engineered barley PORB mutant proteins (2017), Plant Mol. Biol., 94, 45-59.
[Reinbothe 2015] Reinbothe, S.; Gray, J.; Rustgi, S.; von Wettstein, D.; Reinbothe, C. Cell growth defect factor 1 is crucial for the plastid import of NADPH:protochlorophyllide oxidoreductase A in Arabidopsis thaliana (2015), Proc. Natl. Acad. Sci. USA, 112, 5838-5843.
[Fujii 2017] Fujii, S.; Kobayashi, K.; Nagata, N.; Masuda, T.; Wada, H. Monogalactosyldiacylglycerol facilitates synthesis of photoactive protochlorophyllide in etioplasts (2017), Plant Physiol., 174, 2183-2198 .
[Gabruk 2020] Gabruk, M.; Mysliwa-Kurdziel, B. The origin, evolution and diversification of multiple isoforms of light-dependent protochlorophyllide oxidoreductase (LPOR) focus on angiosperms (2020), Biochem. J., 477, 2221-2236 .
[Solymosi 2021] Solymosi, K.; Mysliwa-Kurdziel, B. The role of membranes and lipid-protein interactions in the Mg-branch of tetrapyrrole biosynthesis (2021), Front. Plant Sci., 12, 663309 .